MYB28, transcription factor MYB28 (Arabidopsis thaliana)
========================================================

Lipid-related gene in the LIPID MAPS Proteome Database (LMP011376). Gene ID 836263. UniProt Q9SPG2.

Synonyms: AtMYB28; HAG1; HIGH ALIPHATIC GLUCOSINOLATE 1; MFB13.22; MFB13_22; myb domain protein 28; MYB28; PMG1; PRODUCTION OF METHIONINE-DERIVED GLUCOSINOLATE 1
Alternate names: transcription factor MYB28
Disruption Phenotype: Low levels of aliphatic glucosinolates and decreased repressing effect of brassinosteroid on glucosinolates. {ECO:0000269 PubMed:23580754}.
Function: Major regulator of short-chained aliphatic glucosinolates (GLSs) biosynthesis. Together with MYB29/HAG3 and MYB76/HAG2, promotes aliphatic glucosinolate biosynthesis but represses indolic glucosinolate biosynthesis. Prevents insect performance (e.g. lepidopteran insect Mamestra brassicae and Spodoptera exigua) by promoting glucosinolates. {ECO:0000269 PubMed:17420480, ECO:0000269 PubMed:17521412, ECO:0000269 PubMed:18042203, ECO:0000269 PubMed:18446225, ECO:0000269 PubMed:20348214, ECO:0000269 PubMed:23580754, ECO:0000269 PubMed:23792303, ECO:0000269 PubMed:23943862}.
Induction: Slightly induced by glucose, gibberellic acid (GA), jasmonic acid (JA) and salicylic acid (SA). Transiently induced in inflorescence by mechanical stimuli such as touch or wounding, including herbivory-wounding. Up-regulated by sulfur-deficient stress. {ECO:0000269 PubMed:16463103, ECO:0000269 PubMed:17521412, ECO:0000269 PubMed:23115560, ECO:0000269 PubMed:23792303}.
Similarity: Contains 2 HTH myb-type DNA-binding domains. {ECO:0000255 PROSITE-ProRule:PRU00625}.
Subcellular Location: Nucleus {ECO:0000255 PROSITE- ProRule:PRU00625, ECO:0000269 PubMed:17521412}.
Subunit: Can form complexes with MYC2, MYC3 or MYC4.
Tissue Specificity: Expressed in generative organs, mature leaves and trichomes. {ECO:0000269 PubMed:17521412, ECO:0000269 PubMed:23115560}.
GO function: DNA binding (IEA); chromatin binding (IEA); sequence-specific DNA binding transcription factor activity (ISS)
GO process: cellular response to sulfur starvation (TAS); defense response to fungus (IMP); induced systemic resistance (IMP); regulation of glucosinolate biosynthetic process (IMP); regulation of transcription, DNA-templated (IEP); response to bacterium (IMP); response to gibberellin (IEP); response to insect (IEP); response to jasmonic acid (IEP); response to salicylic acid (IEP); transcription, DNA-templated (IEA)
GO component: nucleus (IDA)
Domains: Homeodomain-like; Myb domain; SANT/Myb domain